Organism: Homo sapiens

Regulation collected from pathway and interaction resources:
1. MAP3K12 (Mitogen-activated protein kinase kinase kinase 12) acts on [this gene product] [HPRD, PhosphoPoint, SPIKE; PMID 16169070]
2. Signalling regulators without a cited paper, each activates [this gene product]: LRBA, PPARG, TGFB1, TXLNG [Wang]
3. CTNNB1 (Catenin beta-1) induces transcription of [this gene product] [TFactS; PMID 12782598]
4. FOXO1 (Forkhead box protein O1) represses transcription of [this gene product] [TFactS; PMID 17254969]
5. Binding partners, no direction known: APLP1 [HPRD, Lit-BM-17, SPIKE; PMID 16169070, 21900206]; ASAH1 [HPRD, SPIKE; PMID 16169070]; CCDC90B [HPRD, Lit-BM-17, SPIKE; PMID 16169070, 21900206]; CORO2B [HPRD, SPIKE; PMID 16169070]; NRBP1 [HINT, IntAct, SPIKE; PMID 17353931, 32707033, 33961781, 35271311, 17145710]; NTAQ1 [HuRI, IntAct; PMID 25416956, 31515488]; RGS1 [HPRD, SPIKE; PMID 16169070]; SETDB1 [HPRD, Lit-BM-17, SPIKE; PMID 16169070, 21900206]; TPT1 [DOMINO, Lit-BM-17, SPIKE; PMID 18325344]; [this gene product] [HPRD, Lit-BM-17; PMID 16169070, 21900206]; TSC22D3 [HINT, SPIKE; PMID 17353931, 33961781, 17145710]; TSC22D4 [HINT, HPRD; PMID 10488076, 33961781]; WNK1 [SPIKE; PMID 20936779]

Intercellular roles and location: intracellular, plasma membrane

Target: TSC22D1
Identifier: Q15714
Protein name: TSC22 domain family protein 1